Reaction: Selenocysteine + O-Phosphorylhomoserine <-> Phosphate + Selenocystathionine (SABIO-RK)
Pathways: Metabolic pathways; Selenocompound metabolism
KEGG Reaction: R04944